Pathway figure: The apoptosis signaling pathway triggered by PM2
Paper: Chitosan Nanoparticle-Encapsulated Cordyceps militaris Grown on Germinated Rhynchosia nulubilis Reduces Type II Alveolar Epithelial Cell Apoptosis in PM2.5-Induced Lung Injury. Hyo-Min Kim, et al. Int J Mol Sci. 2025 Feb;26(3). PMC11817496, F9
Candidate Homo sapiens genes, from OCR of the figure and alias matching: PAH, TRADD, FADD, TRAF2, BAX, AIP, CASP8, CASP10, CASP3, CASP9, CASP7

Caption: Summary of the apoptosis signaling pathway triggered by PM2.5-induced oxidative stress and inflammation. White boxes show TNF signaling and MAPK signaling pathway-related genes identified through KEGG pathway analysis using DAVID online tools (v2023q4); light gray boxes show nine identified genes associated with the TNF signaling pathway and the MAPK signaling pathway selected by KEGG pathway analysis. The Bold blunt arrows show the suppressive effects of cordycepin, adenosine [19,20,84,85,86], polysaccharide [87,88,89], anthocyanins [90,91,92], and genistein [93,94] in GRC against PM2.5-induced apoptotic pathway by mitigating ROS and inflammation
